Pathway figure: Downregulated long non-coding RNA CLMAT3 promotes the proliferation of colorectal cancer cells by targeting regulators of the cell cycle pathway
Paper: Downregulated long non-coding RNA CLMAT3 promotes the proliferation of colorectal cancer cells by targeting regulators of the cell cycle pathway. Le-chi Ye, et al. Oncotarget. 2016 Sep 13;7(37):58931-58938. PMC5312286, F5

Caption: The effects of lncRNA-CLMAT3 promote p27Kip1 accumulation by accelerating Skp2 degradation, which subsequently results in cell cycle arrest at the G0/G1 phase.
